A KEGG ortholog group

[Pathways]
Two-component system (map02020)

Name of this ortholog: pilus assembly protein CpaE
KEGG ortholog K02282
Symbol: cpaE, tadZ

[Genes in model organisms]
Pseudomonas aeruginosa PAO1: tadZ
